MNXR190358: reaction in the MetaNetX namespace

Reaction: CMP (MNXM1103302) + a ganglioside GT1aalpha (d18:1(4E)) (MNXM147030) = CMP-N-acetyl-beta-neuraminate (MNXM1103953) + a ganglioside GD1a (d18:1(4E)) (MNXM1105967)
Not balanced or not checked.
Compounds:
- CMP (MNXM1103302; chebi:60377), C9H12N3O8P, charge -2, SMILES NC1=NC(=O)N([C@@H]2O[C@H](COP(=O)([O-])[O-])[C@@H](O)[C@H]2O)C=C1
- a ganglioside GT1aalpha (d18:1(4E)) (MNXM147030; chebi:78571), C78H127N5O47*, charge -3, SMILES [*]C(=O)N[C@@H](CO[C@@H]1O[C@H](CO)[C@@H](O[C@@H]2O[C@H](CO)[C@H](O[C@@H]3O[C@H](CO[C@]4(C(=O)[O-])C[C@H](O)[C@@H](NC(C)=O)[C@H]([C@H](O)[C@H](O)CO)O4)[C@H](O)[C@H](O[C@@H]4O[C@H](CO)[C@H](O)[C@H](O[C@]5(C(=O)[O-])C[C@H](O)[C@@H](NC(C)=O)[C@H]([C@H](O)[C@H](O)CO)O5)[C@H]4O)[C@H]3NC(C)=O)[C@H](O[C@]3(C(=O)[O-])C[C@H](O)[C@@H](NC(C)=O)[C@H]([C@H](O)[C@H](O)CO)O3)[C@H]2O)[C@H](O)[C@H]1O)[C@H](O)/C=C/CCCCCCCCCCCCC
- CMP-N-acetyl-beta-neuraminate (MNXM1103953; chebi:57812), C20H29N4O16P, charge -2, SMILES CC(=O)N[C@H]1[C@H]([C@H](O)[C@H](O)CO)O[C@](OP(=O)([O-])OC[C@H]2O[C@@H](N3C=CC(N)=NC3=O)[C@H](O)[C@@H]2O)(C(=O)[O-])C[C@@H]1O
- a ganglioside GD1a (d18:1(4E)) (MNXM1105967; chebi:78445), C67H111N4O39*, charge -2, SMILES [*]C(=O)N[C@@H](CO[C@@H]1O[C@H](CO)[C@@H](O[C@@H]2O[C@H](CO)[C@H](O[C@@H]3O[C@H](CO)[C@H](O)[C@H](O[C@@H]4O[C@H](CO)[C@H](O)[C@H](O[C@]5(C(=O)[O-])C[C@H](O)[C@@H](NC(C)=O)[C@H]([C@H](O)[C@H](O)CO)O5)[C@H]4O)[C@H]3NC(C)=O)[C@H](O[C@]3(C(=O)[O-])C[C@H](O)[C@@H](NC(C)=O)[C@H]([C@H](O)[C@H](O)CO)O3)[C@H]2O)[C@H](O)[C@H]1O)[C@H](O)/C=C/CCCCCCCCCCCCC

The same reaction in each source database:
- Rhea 41972: a ganglioside GD1a (d18:1(4E)) + CMP-N-acetyl-beta-neuraminate = a ganglioside GT1aalpha (d18:1(4E)) + CMP + H(+)
